Relations of Homo sapiens CUX1 in Comparative Toxicogenomics Database, through Pathway Commons
This database curates links between chemicals and genes. Its gene-to-gene pairs are inferred by rule, often only because both genes are linked to the same chemical, so the cited papers may not show a direct effect.

CUX1 controls expression of ESR1 [PMID 30964885].
CUX1 has its expression controlled by NOG [PMID 27188386].
CUX1 has its state changed by AQP7 [PMID 11972053, 32406909]; AQP9 [PMID 11972053, 19341753, 32406909]; AS3MT [PMID 28537708, 32406909]; CTSL [PMID 23968587, 32406909]; GSTO1 [PMID 16930657, 32406909]; PNP [PMID 12928150, 19248796, 32406909]; SLCO1B1 [PMID 16479312, 32406909].
CUX1 is affected by 2,2',4,4'-Tetrabromodiphenyl ether [PMID 31675489]; 2,4,6-tribromophenol [PMID 31675489]; 2,4-dibromophenyl 2,4,6-tribromophenyl ether [PMID 31675489]; 3,3',5,5'-tetrabromobisphenol A [PMID 31675489]; 4,4'-sulfonyldiphenol [PMID 31601247]; 4-hydroxynon-2-enal [PMID 12419474]; Aflatoxin B2 alpha [PMID 30157460]; Arsenic [PMID 25304211]; FR900359 [PMID 37730182]; Resveratrol [PMID 19371625]; Silver [PMID 26014281]; Vanadium [PMID 19000753]; Vitamin E [PMID 19244175]; Zinc deficiency [PMID 18356318]; acrolein [PMID 32699268]; aflatoxin B1 [PMID 27153756, 30157460]; alpha-pinene [PMID 32699268]; aristolochic acid A [PMID 33212167]; arsenite(3-) [PMID 32406909]; benzo[a]pyrene [PMID 20064835, 26238291]; benzo[a]pyrene diol epoxide I [PMID 19150397, 20018196, 26238291]; benzo[e]pyrene [PMID 30157460]; bisphenol A [PMID 31601247, 31675489]; bisphenol F [PMID 31601247]; butanal [PMID 26079696].
CUX1 is affected by cadmium dichloride [PMID 12160620]; caffeine [PMID 35688186]; cisplatin [PMID 22023808, 27594783]; coumarin [PMID 35688186]; cyclosporin A [PMID 25562108]; decabromodiphenyl ether [PMID 31675489]; dorsomorphin [PMID 27188386]; fulvestrant [PMID 31601247]; genistein [PMID 15256057]; glycidyl methacrylate [PMID 36641056]; gold molecular entity [PMID 34973136]; hydrogen peroxide [PMID 12419474, 18951874]; methapyrilene [PMID 30157460]; ozone [PMID 32699268]; paracetamol [PMID 21420995, 33387578]; picloram [PMID 34516295]; polychlorobiphenyl [PMID 21334430]; tert-butyl hydroperoxide [PMID 12419474]; trichostatin A [PMID 26272509, 27188386, 28542535]; valproic acid [PMID 28001369, 29154799]; volatile organic compound [PMID 32699268]; vorinostat [PMID 27188386]; zearalenone [PMID 19371625]; zebularine [PMID 19194470].
CUX1 is in a complex with ESR1; G3BP1.